Organism: Homo sapiens

Receptors in cell-cell communication lists:
HTR6 (5-hydroxytryptamine receptor 6): listed by MetaLinksDB; metabolite binding; score 295
KCNH2 (Voltage-gated inwardly rectifying potassium channel KCNH2): listed by MetaLinksDB; metabolite inhibition; score 700
VDR (Vitamin D3 receptor): listed by MetaLinksDB; metabolite activation; score 700

Ligand: Cycloseychellene